Abscisate biosynthesis in Arabidopsis thaliana (Mouse-ear cress)

Class: Plant hormone biosynthesis

Member: 9-cis-epoxycarotenoid dioxygenase NCED3, chloroplastic, gene NCED3 (At3g14440), UniProt Q9LRR7, EC 1.13.11.51
  a 9-cis-epoxycarotenoid + O2 = a 12'-apo-carotenal + 2-cis,4-trans-xanthoxin [RHEA:23328] PMID:11532178, PMID:15466233
  9-cis-violaxanthin + O2 = (3S,5R,6S)-5,6-epoxy-3-hydroxy-5,6-dihydro-12'-apo-beta-caroten-12'-al + 2-cis,4-trans-xanthoxin [RHEA:16541] PMID:11532178, PMID:15466233
  9'-cis-neoxanthin + O2 = (3S,5R,6R)-3,5-dihydroxy-6,7-didehydro-5,6-dihydro-12'-apo-beta-caroten-12'-al + 2-cis,4-trans-xanthoxin [RHEA:19677] PMID:11532178, PMID:15466233
  Cofactors: Fe(2+)
  Regulation: Inhibited by abamine and abamineSG.
  Location: Plastid, chloroplast stroma
  Function: Has a 11,12(11',12') 9-cis epoxycarotenoid cleavage activity. Catalyzes the first step of abscisic-acid biosynthesis from carotenoids, in response to water stress.
  Evidence for the pathway: experimental (PMID:11532178, PMID:15466233)
Member: Zeaxanthin epoxidase, chloroplastic, gene ZEP (At5g67030), UniProt Q9FGC7, EC 1.14.15.21
  all-trans-zeaxanthin + 4 reduced [2Fe-2S]-[ferredoxin] + 2 O2 + 4 H(+) = all-trans-violaxanthin + 4 oxidized [2Fe-2S]-[ferredoxin] + 2 H2O [RHEA:32443]
  Cofactors: FAD
  Location: Plastid, chloroplast
